Reaction: chlorophyllide a (MNXM1108183) + ADP (MNXM40333) + phosphate (MNXM9) = monovinyl protochlorophyllide a (MNXM158130) + ATP (MNXM3) + H2O (WATER)
Not balanced or not checked.
Compounds:
- chlorophyllide a (MNXM1108183; chebi:16900), C35H34MgN4O5, charge 0, SMILES C=CC1=C2C=C3C(C)=C(CC)C4=[N+]3[Mg-2]35N2C(=C1C)C=C1[C@@H](C)[C@H](CCC(=O)O)C(=[N+]13)C1=C2C(=C(C)C(=C4)N25)C(=O)[C@@H]1C(=O)OC
- ADP (MNXM40333; chebi:456216), C10H12N5O10P2, charge -3, SMILES NC1=NC=NC2=C1N=CN2[C@@H]1O[C@H](COP(=O)([O-])OP(=O)([O-])[O-])[C@@H](O)[C@H]1O
- phosphate (MNXM9; chebi:43474), HO4P, charge -2, SMILES [H]OP(=O)([O-])[O-]
- monovinyl protochlorophyllide a (MNXM158130; chebi:25415)
- ATP (MNXM3; chebi:30616), C10H12N5O13P3, charge -4, SMILES NC1=NC=NC2=C1N=CN2[C@@H]1O[C@H](COP(=O)([O-])OP(=O)([O-])OP(=O)([O-])[O-])[C@@H](O)[C@H]1O
- H2O (WATER; mnx:WATER), H2O, charge 0, SMILES [H]O[H]

The same reaction in each source database:
- ModelSEED: H2O + ATP + H+ + monovinyl protochlorophyllide a = ADP + Phosphate + Chlorophyllide

Names: protochlorophyllide reductase (light-independent); R_PCHLDR

Source identifiers: ModelSEED rxn35407
MetaNetX MNXR180939
